Riboflavin biosynthesis in Leptospira borgpetersenii serovar Hardjo-bovis (strain L550)

Class: Cofactor biosynthesis

Sub-pathway: riboflavin from 2-hydroxy-3-oxobutyl phosphate and 5-amino-6-(D-ribitylamino)uracil
Step 1 of 2: 6,7-dimethyl-8-ribityllumazine synthase, gene ribH (LBL_0633), UniProt Q054N5, EC 2.5.1.78
  (2S)-2-hydroxy-3-oxobutyl phosphate + 5-amino-6-(D-ribitylamino)uracil = 6,7-dimethyl-8-(1-D-ribityl)lumazine + phosphate + 2 H2O + H(+) [RHEA:26152]
  Function: Catalyzes the formation of 6,7-dimethyl-8-ribityllumazine by condensation of 5-amino-6-(D-ribitylamino)uracil with 3,4-dihydroxy-2-butanone 4-phosphate. This is the penultimate step in the biosynthesis of riboflavin.
  Evidence for the pathway: by sequence model
